Kinetic measurements of one enzymatic reaction
Arabidopsis thaliana: long-chain-alcohol oxidase (EC 1.1.3.20).
  - forward direction; rate law Michaelis-Menten; recombinant; pH 8.5; concentration(1-Dodecanol) 0 to 0.005 M, Km(1-Dodecanol) 3.38e-05 ± 2.5e-06 M
Lotus japonicus: long-chain-alcohol oxidase (EC 1.1.3.20).
  - forward direction; rate law Michaelis-Menten; recombinant; pH 8.5; concentration(1-Dodecanol) 0 to 0.005 M, Km(1-Dodecanol) 5.96e-05 ± 1.48e-05 M
Also curated for: Arabidopsis thaliana EC 1.1.3.20 long-chain-alcohol oxidase (PMID 18396913); Lotus japonicus EC 1.1.3.20 long-chain-alcohol oxidase (PMID 18396913).

Reaction: O2 + 1-Dodecanol <-> H2O2 + Dodecanal (SABIO-RK)
MetaNetX Reaction: MNXR175277